# PTPN7 (protein tyrosine phosphatase non-receptor type 7)

Organism: Homo sapiens
Source: DEPOD

Protein substrates and sites (3):
- MAPK1 (mitogen-activated protein kinase 1): Tyr-187 GFLTEyVATRW (in vitro and in vivo); PMID 10702794, 10206983, 16226275
- MAPK3 (mitogen-activated protein kinase 3): (in vitro and in vivo); PMID 10702794, 10206983
- MAPK14 (mitogen-activated protein kinase 14): Tyr-182 DEMTGyVATRW (in vitro and in vivo); PMID 10206983, 19047375
